HRT1 (SGD:S000005493)
GO-CAM causal activity model. Organism: Saccharomyces cerevisiae S288C.

Annotated activities:
- HRT1 acts in G1/S transition of mitotic cell cycle [mutant phenotype: PMID 10230407]
- HRT1 acts in ubiquitin-dependent protein catabolic process [mutant phenotype: PMID 10385629]
- HRT1 acts in SCF-dependent proteasomal ubiquitin-dependent protein catabolic process [direct assay: PMID 10385629]
- HRT1 has protein-macromolecule adaptor activity [direct assay: PMID 10213692]
- HRT1 has zinc ion binding [automatically integrated combinatorial: PMID 30358795]
Other statements:
- HRT1 (contributes to ubiquitin-protein transferase activity) [direct assay: PMID 10385629]
- HRT1 (located in cytoplasm) [direct assay: PMID 11080155]
- HRT1 (located in nucleus) [direct assay: PMID 11080155]
- HRT1 (part of Cul3-RING ubiquitin ligase complex) [direct assay: PMID 12676951]
- HRT1 (part of Cul8-RING ubiquitin ligase complex) [direct assay: PMID 12676951]
- HRT1 (part of SCF ubiquitin ligase complex) [physical interaction: PMID 10385629]